Organism: Mus musculus

Ligands in cell-cell communication lists:
Plxnb2 (Plexin-B2): listed by Baccin 2020; most lists have ligand and receptor the other way round; membrane ligand; curators' verdict: correct; PMID 28467912
Tnf (Tumor necrosis factor): listed by LIANA mouse consensus

Receptor: Sema4c
Protein name: Semaphorin-4C